iSSON_1240: Translation
Organism: Shigella sonnei Ss046
1 reaction and 1 gene.

- 2 H+ + Alpha-D-Ribose 5-phosphate + Uracil => H2O + Pseudouridine 5 phosphate C9H11N2O9P in the cytosol. Pseudouridylate synthase, encoded by sfhB.